PLOD3 (Homo sapiens): relations recorded in KEGG
These relations were computed from reaction records, so a cited paper may support only one of the underlying steps.

PLOD3 catalyses a step that follows the step catalysed by A4GALT; ABAT; ABO; AGXT; ALG13; ALG14; ALG5; B3GALNT1; B3GALT1; B3GALT2; B3GALT4; B3GALT5; B3GALT6; B3GAT2; B3GNT3; B3GNT5; B3GNT6; B4GALNT1; B4GALT1; B4GALT2; B4GALT4; B4GALT5; B4GALT6; B4GALT7; B4GAT1.
PLOD3 catalyses a step that follows the step catalysed by BCAT2; C1GALT1; CHPF2; CHSY1; CSGALNACT2; DLD; DLST; DPM2; ENTPD3; EXT1; EXTL1; EXTL3; GALC; GALNT4; GALT; GBGT1; GCNT1; GCNT2; GCNT3; GCNT4; GLB1; GLUD2; GNE; GOT2; GYS2.
PLOD3 catalyses a step that follows the step catalysed by IDH1 [PMID 319948, 894284, 3003502, 4436326, 5114531, 10521434]; IDH2 [PMID 319948, 894284, 3003502, 4436326, 5114531]; IDH3A; IDH3B; IDH3G; IL4I1; KYAT1 [PMID 8908429, 10559215, 10756023]; MGAT1; MGAT2; MGAT3; MGAT4B; MGAT4C; MGAT5; NIT2; OAT; OGDH; OGDHL; P4HA1; P4HA2; P4HA3; PFKP; PIGA; PIGC; PIGH; PIGP.
PLOD3 catalyses a step that follows the step catalysed by PIGQ; PIGY; PNPT1; PSAT1 [PMID 12633500]; TAT; UCK1; UGCG; UGT1A1; UGT1A10; UGT1A3; UGT1A4; UGT1A5; UGT1A6; UGT1A7; UGT1A8; UGT1A9; UGT2A1; UGT2A2; UGT2A3; UGT2B10; UGT2B11; UGT2B15; UGT2B17; UGT2B28; UGT2B4.
PLOD3 catalyses a step that follows the step catalysed by UGT2B7; UGT8; XYLT1; XYLT2.
PLOD3 catalyses a step that precedes the step catalysed by A4GALT; ABO; AK3; ALDH5A1; ALG13; ALG14; ALG5; B3GALNT1; B3GALT1; B3GALT2; B3GALT4; B3GALT5; B3GALT6; B3GNT5; B3GNT6; B4GALNT1; B4GALT1; B4GALT2; B4GALT4; B4GALT6; B4GALT7; C1GALT1; CHPF2; CHSY1; CSGALNACT2.
PLOD3 catalyses a step that precedes the step catalysed by DHODH; DPM2; ENTPD3; ENTPD5; EXT1; EXTL1; EXTL3; GALC; GALNT4; GALT; GBGT1; GCNT1; GCNT3; GCNT4; GLB1; MGAT1; MGAT2; MGAT3; MGAT4B; MGAT4C; MGAT5; OXCT2; P4HA1; P4HA2; P4HA3.
PLOD3 catalyses a step that precedes the step catalysed by PFKP; PIGA; PIGC; PIGH; PIGP; PIGQ; PIGY; PNPT1; RRM1; SDHA; SUCLA2; SUCLG1; SUCLG2; UGCG; UGT1A1; UGT1A10; UGT1A3; UGT1A4; UGT1A5; UGT1A6; UGT1A7; UGT1A8; UGT1A9; UGT2A1; UGT2A2.
PLOD3 catalyses a step that precedes the step catalysed by UGT2A3; UGT2B10; UGT2B11; UGT2B15; UGT2B17; UGT2B28; UGT2B4; UGT2B7; UGT8.